References for The Dicarboxylate/Amino Acid:Cation (Na+ or H+) Symporter (DAACS) Family (TC 2.A.23)
============================================================

Akyuz, N., R.B. Altman, S.C. Blanchard, and O. Boudker. (2013). Transport dynamics in a glutamate transporter homologue. Nature 502: 114-118.
Almilaji, A., C. Munoz, T. Pakladok, I. Alesutan, M. Feger, M. Föller, U.E. Lang, E. Shumilina, and F. Lang. (2013). Klotho Sensitivity of the Neuron.al Excitatory Amino Acid Transporters EAAT3 and EAAT4. PLoS One 8: e70988.
Alves, M., R. Gerbatin, R. Kalmeijer, D. Fedele, T. Engel, and D. Boison. (2025). Adenosine A receptor and glial glutamate transporter GLT-1 are synergistic targets to reduce brain hyperexcitability after traumatic brain injury in mice. Neuropharmacology 278: 110599.
Antony, J.M., K.K. Ellestad, R. Hammond, K. Imaizumi, F. Mallet, K.G. Warren, and C. Power. (2007). The human endogenous retrovirus envelope glycoprotein, syncytin-1, regulates neuroinflammation and its receptor expression in multiple sclerosis: a role for endoplasmic reticulum chaperones in astrocytes. J Immunol 179: 1210-1224.
Arkhipova, V., G. Trinco, T.W. Ettema, S. Jensen, D.J. Slotboom, and A. Guskov. (2019). Binding and transport of D-aspartate by the glutamate transporter homolog Glt. Elife 8:.
Arriza, J.L., M.P. Kavanaugh, W.A. Fairman, Y.N. Wu, G.H. Murdoch, R.A. North, and S.G. Amara. (1993). Cloning and expression of a human neutral amino acid transporter with structural similarity to the glutamate transporter gene family. J. Biol. Chem. 268: 15329-15332.
Bartolomé-Martín, D., I. Ibáñez, D. Piniella, E. Martínez-Blanco, S.G. Pelaz, and F. Zafra. (2019). Identification of potassium channel proteins Kv7.2/7.3 as common partners of the dopamine and glutamate transporters DAT and GLT-1. Neuropharmacology. [Epub: Ahead of Print]
Bendahan, A., A. Armon, N. Madani, M.P. Kavanaugh, and B.I. Kanner. (2001). Arginine 447 plays a pivotal role in substrate interactions in a neuronal glutamate transporter. J. Biol. Chem. 275: 37436-37442.
Besson, M.T., D.B. Ré, M. Moulin, and S. Birman. (2005). High affinity transport of taurine by the Drosophila aspartate transporter dEAAT2. J. Biol. Chem. 280: 6621-6626.
Borre, L. and B.I. Kanner. (2001). Coupled, but not uncoupled, fluxes in a neuronal glutamate transporter can be activated by lithium ions. J. Biol. Chem. 276: 40396-40401.
Borre, L., M.P. Kavanaugh, and B.I. Kanner. (2002). Dynamic equilibrium between coupled and uncoupled modes of a neuronal glutamate transporter. J. Biol. Chem. 277: 13501-13507.
Boudker, O., R.M. Ryan, D. Yernool, K. Shimamoto, and E. Gouaux. (2007). Coupling substrate and ion binding to extracellular gate of a sodium-dependent aspartate transporter. Nature 445: 387-393.
Bröer, S. (2008). Amino acid transport across mammalian intestinal and renal epithelia. Physiol. Rev. 88: 249-286.
Bröer, S. (2008). Apical transporters for neutral amino acids: physiology and pathophysiology. Physiology (Bethesda) 23: 95-103.
Burguière, P., S. Auger, M.-F. Hullo, A. Danchin, and I. Martin-Verstraete. (2004). Three different systems particpate in L-cystine uptake in Bacillus subtilis. J. Bacteriol. 186: 4875-4884.
Chen, P., Y. Jiang, J. Liang, J. Cai, Y. Zhuo, H. Fan, R. Yuan, S. Cheng, and Y. Zhang. (2023). SLC1A5 is a novel biomarker associated with ferroptosis and the tumor microenvironment: a pancancer analysis. Aging (Albany NY) 15: 7451-7475.
Choi, K.D., J.C. Jen, S.Y. Choi, J.H. Shin, H.S. Kim, H.J. Kim, J.S. Kim, and J.H. Choi. (2016). Late-onset episodic ataxia associated with SLC1A3 mutation. J Hum Genet. [Epub: Ahead of Print]
Colucci, E., Z.R. Anshari, M.F. Patiño-Ruiz, M. Nemchinova, J. Whittaker, D.J. Slotboom, and A. Guskov. (2023). Mutation in glutamate transporter homologue GltTk provides insights into pathologic mechanism of episodic ataxia 6. Nat Commun 14: 1799.
Dashper, S.G., L. Brownfield, N. Slakeski, P.S. Zilm, A.H. Rogers, and E.C. Reynolds. (2001). Sodium ion-driven serine/threonine transport in Porphyromonas gingivalis. J. Bacteriol. 183: 4142-4148.
Demura, S., E. Hinoi, N. Kawakami, M. Handa, N. Yokogawa, M. Hiraiwa, S. Kato, K. Shinmura, T. Shimizu, N. Oku, R. Annen, M. Kobayashi, Y. Yamada, S. Nagatani, T. Iezaki, Y. Taniguchi, and H. Tsuchiya. (2022). The L-type Amino Acid Transporter (LAT1) Expression in Patients with Scoliosis. Spine Surg Relat Res 6: 402-407.
Deutch, C.E., I. Spahija, and C.E. Wagner. (2014). Susceptibility of Escherichia coli to the toxic L-proline analogue L-selenaproline is dependent on two L-cystine transport systems. J Appl Microbiol 117: 1487-1499.
Di Iacovo, A., C. D''Agostino, M. Bhatt, T. Romanazzi, S. Giovannardi, R. Cinquetti, C. Roseti, and E. Bossi. (2025). The kinase LRRK2 is required for the physiological function and expression of the glial glutamate transporter EAAT2 (SLC1A2). J Neurochem 169: e16265.
Dong, Y., J. Wang, R.A. Garibsingh, K. Hutchinson, Y. Shi, G. Eisenberg, X. Yu, A. Schlessinger, and C. Grewer. (2023). Conserved allosteric inhibition mechanism in SLC1 transporters. Elife 12:. [Epub: Ahead of Print]
Estrach S., Lee SA., Boulter E., Pisano S., Errante A., Tissot FS., Cailleteau L., Pons C., Ginsberg MH. and Feral CC. (2014). CD98hc (SLC3A2) loss protects against ras-driven tumorigenesis by modulating integrin-mediated mechanotransduction. Cancer Res. 74(23):6878-89.
Fang, H., Y. Huang, and Z. Zuo. (2006). Enhancement of substrate-gated Cl- currents via rat glutamate transporter EAAT4 by PMA. Am. J. Physiol. Cell Physiol. 290: C1334-1340.
Focke, P.J., P. Moenne-Loccoz, and H.P. Larsson. (2011). Opposite movement of the external gate of a glutamate transporter homolog upon binding cotransported sodium compared with substrate. J. Neurosci. 31: 6255-6262.
Geertsma ER., Chang YN., Shaik FR., Neldner Y., Pardon E., Steyaert J. and Dutzler R. (2015). Structure of a prokaryotic fumarate transporter reveals the architecture of the SLC26 family. Nat Struct Mol Biol. 22(10):803-8.
Gegelashvili, G. and O.J. Bjerrum. (2019). Glutamate Transport System as a Key Constituent of Glutamosome: Molecular Pathology and Pharmacological Modulation in Chronic Pain. Neuropharmacology. [Epub: Ahead of Print]
Gendreau, S., S. Voswinkel, D. Torres-Salazar, N. Lang, H. Heidtmann, S. Detro-Dassen, G. Schmalzing, P. Hidalgo, and C. Fahlke. (2004). A trimeric quaternary structure is conserved in bacterial and human glutamate transporters. J. Biol. Chem. 279: 39505-39512.
Graves, T.D., H.D. Snell, K. Khodakhah, R.C. Griggs, and J.C. Jen. (2024). The episodic ataxias. Handb Clin Neurol 203: 123-133.
Grewer C., Gameiro A. and Rauen T. (2014). SLC1 glutamate transporters. Pflugers Arch. 466(1):3-24.
Groeneveld M. and Slotboom DJ. (2010). Na(+):aspartate coupling stoichiometry in the glutamate transporter homologue Glt(Ph). Biochemistry. 49(17):3511-3.
Groeneveld M., Weme RG., Duurkens RH. and Slotboom DJ. (2010). Biochemical characterization of the C4-dicarboxylate transporter DctA from Bacillus subtilis. J Bacteriol. 192(11):2900-7.
Grunewald, M., D. Menaker, and B.I. Kanner. (2002). Cysteine-scanning mutagenesis reveals a conformationally sensitive reentrant pore-loop in the glutamate transporter GLT-1. J. Biol. Chem. 277: 26074-26080.
Gu, Y., I.H. Shrivastava, S.G. Amara, and I. Bahar. (2009). Molecular simulations elucidate the substrate translocation pathway in a glutamate transporter. Proc. Natl. Acad. Sci. USA 106: 2589-2594.
Guimaraes, E.L., D.O. Dias, W.F. Hau, A. Julien, D. Holl, M. Garcia-Collado, S. Savant, E. Vågesjö, M. Phillipson, L. Jakobsson, and C. Göritz. (2024). Corpora cavernosa fibroblasts mediate penile erection. Science 383: eade8064.
Han, L., J. Zhou, L. Li, X. Wu, Y. Shi, W. Cui, S. Zhang, Q. Hu, J. Wang, H. Bai, H. Liu, C. Guo, H. Cao, M. Chao, Y. Hu, Y. Mou, Y. Jiao, D. Feng, L. Wang, and Y. Qu. (2022). SLC1A5 enhances malignant phenotypes through modulating ferroptosis status and immune microenvironment in glioma. Cell Death Dis 13: 1071.
Heimer G., Marek-Yagel D., Eyal E., Barel O., Oz Levi D., Hoffmann C., Ruzzo EK., Ganelin-Cohen E., Lancet D., Pras E., Rechavi G., Nissenkorn A., Anikster Y., Goldstein DB. and Ben Zeev B. (2015). SLC1A4 mutations cause a novel disorder of intellectual disability, progressive microcephaly, spasticity and thin corpus callosum. Clin Genet. 88(4):327-35.
Heo, S., G. Jung, T. Beuk, H. Höger, and G. Lubec. (2012). Hippocampal glutamate transporter 1 (GLT-1) complex levels are paralleling memory training in the Multiple T-maze in C57BL/6J mice. Brain Struct Funct 217: 363-378.
Hotzy J., Machtens JP. and Fahlke C. (2012). Neutralizing aspartate 83 modifies substrate translocation of excitatory amino acid transporter 3 (EAAT3) glutamate transporters. J Biol Chem. 287(24):20016-26.
Hushmandi, K., B. Einollahi, S.H. Saadat, E.H.C. Lee, M.R. Farani, E. Okina, Y.S. Huh, N. Nabavi, S. Salimimoghadam, and A.P. Kumar. (2024). Amino acid transporters within the solute carrier superfamily: Underappreciated proteins and novel opportunities for cancer therapy. Mol Metab 84: 101952.
Huttunen, K.M., M. Gynther, J. Huttunen, E. Puris, J.A. Spicer, and W.A. Denny. (2016). A Selective and Slowly Reversible Inhibitor of l-Type Amino Acid Transporter 1 (LAT1) Potentiates Antiproliferative Drug Efficacy in Cancer Cells. J Med Chem. [Epub: Ahead of Print]
Iwama, K., A. Iwata, M. Shiina, S. Mitsuhashi, S. Miyatake, A. Takata, N. Miyake, K. Ogata, S. Ito, T. Mizuguchi, and N. Matsumoto. (2017). A novel mutation in SLC1A3 causes episodic ataxia. J Hum Genet. [Epub: Ahead of Print]
Jensen, S., A. Guskov, S. Rempel, I. Hänelt, and D.J. Slotboom. (2013). Crystal structure of a substrate-free aspartate transporter. Nat Struct Mol Biol 20: 1224-1226.
Jiang, J., I.H. Shrivastava, S.D. Watts, I. Bahar, and S.G. Amara. (2011). Large collective motions regulate the functional properties of glutamate transporter trimers. Proc. Natl. Acad. Sci. USA 108: 15141-15146.
Jiang, X., F. Yang, E. Brailoiu, H. Jakubowski, N.J. Dun, A.I. Schafer, X. Yang, W. Durante, and H. Wang. (2007). Differential regulation of homocysteine transport in vascular endothelial and smooth muscle cells. Arterioscler. Thromb. Vasc. Biol. 27: 1976-1983.
Jiang, Y., A. Miyagi, X. Wang, B. Qiu, O. Boudker, and S. Scheuring. (2024). HS-AFM single-molecule structural biology uncovers basis of transporter wanderlust kinetics. Nat Struct Mol Biol. [Epub: Ahead of Print]
Koch, H.P., J.M. Hubbard, and H.P. Larsson. (2007). Voltage-independent sodium-binding events reported by the 4B-4C loop in the human glutamate transporter excitatory amino acid transporter 3. J. Biol. Chem. 282: 24547-24553.
Koochaki, P., B. Qiu, J.A. Coker, A. Earsley, N.S. Wang, T. Romigh, C.M. Goins, S.R. Stauffer, O. Boudker, and A.A. Chakraborty. (2025). Mechanism and Structure-Guided Optimization of SLC1A1/EAAT3-Selective Inhibitors in Kidney Cancer. bioRxiv.
Krause, G. and K.M. Hinz. (2017). Thyroid hormone transport across L-type amino acid transporters: What can molecular modelling tell us? Mol. Cell Endocrinol. [Epub: Ahead of Print]
Kumar, A., S. Kim, Y. Su, M. Sharma, P. Kumar, S. Singh, J. Lee, C.M. Furdui, R. Singh, F.C. Hsu, J. Kim, C.T. Whitlow, M.A. Nader, and G. Deep. (2021). Brain cell-derived exosomes in plasma serve as neurodegeneration biomarkers in male cynomolgus monkeys self-administrating oxycodone. EBioMedicine 63: 103192.
Larsson, H.P., X. Wang, B. Lev, I. Baconguis, D.A. Caplan, N.P. Vyleta, H.P. Koch, A. Diez-Sampedro, and S.Y. Noskov. (2010). Evidence for a third sodium-binding site in glutamate transporters suggests an ion/substrate coupling model. Proc. Natl. Acad. Sci. USA 107: 13912-13917.
Leary, G.P., D.C. Holley, E.F. Stone, B.R. Lyda, L.V. Kalachev, and M.P. Kavanaugh. (2011). The central cavity in trimeric glutamate transporters restricts ligand diffusion. Proc. Natl. Acad. Sci. USA 108: 14980-14985.
Leighton, B.H., R.P. Seal, K. Shimamoto, and S.G. Amara. (2002). A hydrophobic domain in glutamate transporters forms an extracellular helix associated with the permeation pathway for substrates. J. Biol. Chem. 277: 29847-29855.
Leighton, B.H., R.P. Seal, S.D. Watts, M.O. Skyba, and S.G. Amara. (2006). Structural rearrangements at the translocation pore of the human glutamate transporter, EAAT1. J. Biol. Chem. 281: 29788-29796.
Leinenweber, A., J.P. Machtens, B. Begemann, and C. Fahlke. (2011). Regulation of glial glutamate transporters by C-terminal domains. J. Biol. Chem. 286: 1927-1937.
Leuenberger, M., A. Ritler, A. Simonin, M.A. Hediger, and M. Lochner. (2016). Concise Asymmetric Synthesis and Pharmacological Characterization of All Stereoisomers of Glutamate Transporter Inhibitor TFB-TBOA and Synthesis of EAAT Photoaffinity Probes. ACS Chem Neurosci. [Epub: Ahead of Print]
Li, J., J. Fei, F. Huang, L.H. Guo, and W. Schwarz. (2000). Functional significance of N- and C-terminus of the amino acid transporters EAAC1 and ASCT1: characterization of chimeric transporters. Biochim. Biophys. Acta 1467: 338-346.
Lyda, B.R., G.P. Leary, J. Farnsworth, B. Seaver, D. Silvius, M.P. Kavanaugh, C.S. Esslinger, and N.R. Natale. (2024). Discovery and Synthesis of Hydroxy-l-Proline Blockers of the Neutral Amino Acid Transporters SLC1A4 (ASCT1) and SLC1A5 (ASCT2). Molecules 29:.
Machtens, J.P., D. Kortzak, C. Lansche, A. Leinenweber, P. Kilian, B. Begemann, U. Zachariae, D. Ewers, B.L. de Groot, R. Briones, and C. Fahlke. (2015). Mechanisms of anion conduction by coupled glutamate transporters. Cell 160: 542-553.
Magara, K., A. Takasawa, K. Takasawa, T. Aoyama, M. Ota, D. Kyuno, Y. Ono, T. Murakami, S. Yamamoto, Y. Nakamori, N. Nakahashi, G. Kutomi, I. Takemasa, T. Hasegawa, and M. Osanai. (2024). Multilayered proteomics reveals that JAM-A promotes breast cancer progression via regulation of amino acid transporter LAT1. Cancer Sci 115: 3153-3168.
Mai, D., R. Chen, J. Wang, J. Zheng, X. Zhang, and S. Qu. (2021). Critical amino acids in the TM2 of EAAT2 are essential for membrane-bound localization, substrate binding, transporter function and anion currents. J Cell Mol Med. [Epub: Ahead of Print]
Matin, T.R., G.R. Heath, G.H.M. Huysmans, O. Boudker, and S. Scheuring. (2020). Millisecond dynamics of an unlabeled amino acid transporter. Nat Commun 11: 5016.
McIlwain BC., Vandenberg RJ. and Ryan RM. (2015). Transport rates of a glutamate transporter homologue are influenced by the lipid bilayer. J Biol Chem. 290(15):9780-8.
Melzer, N., A. Biela, and C. Fahlke. (2003). Glutamate modifies ion conduction and voltage-dependent gating of excitatory amino acid transporter-associated anion channels. J. Biol. chem. 278: 50112-50119.
Mitrovic, A.D., F. Plesko, and R.J. Vandenberg. (2001). Zn2+ inhibits the anion conductance of the glutamate transporter EAAT4. J. Biol. Chem. 276: 26071-26076.
Morellatto Ruggieri, L., E. Miyagi, S. Kao, H. Saito, A. Drake Figueredo, H. Kitamura, M.I. Colombo, and K. Strebel. (2025). ASCT2 inhibits HIV-1 infectivity by promoting the incorporation of a gp160/ASCT2 complex into virions. mBio 16: e0146525.
Mortensen OV., Liberato JL., Coutinho-Netto J., Dos Santos WF. and Fontana AC. (2015). Molecular determinants of transport stimulation of EAAT2 are located at interface between the trimerization and substrate transport domains. J Neurochem. 133(2):199-210.
Myles-Worsley, M., J. Tiobech, S.R. Browning, J. Korn, S. Goodman, K. Gentile, N. Melhem, W. Byerley, S.V. Faraone, and F.A. Middleton. (2013). Deletion at the SLC1A1 glutamate transporter gene co-segregates with schizophrenia and bipolar schizoaffective disorder in a 5-generation family. Am J Med Genet B Neuropsychiatr Genet 162: 87-95.
Nam, H.S., A.J. Anderson, K.Y. Yang, B.H. Cho, and Y.C. Kim. (2006). The dctA gene of Pseudomonas chlororaphis O6 is under RpoN control and is required for effective root colonization and induction of systemic resistance. FEMS Microbiol. Lett. 256: 98-104.
Nam, H.S., M. Spencer, A.J. Anderson, B.H. Cho, and Y.C. Kim. (2003). Transcriptional regulation and mutational analysis of a dctA gene encoding an organic acid transporter protein from Pseudomonas chlororaphis O6. Gene 323: 125-131.
Napolitano L., Scalise M., Galluccio M., Pochini L., Albanese LM. and Indiveri C. (2015). LAT1 is the transport competent unit of the LAT1/CD98 heterodimeric amino acid transporter. Int J Biochem Cell Biol. 67:25-33.
Ndaru, E., R.A. Garibsingh, Y. Shi, E. Wallace, P. Zakrepine, J. Wang, A. Schlessinger, and C. Grewer. (2019). Novel alanine serine cysteine transporter 2 (ASCT2) inhibitors based on sulfonamide and sulfonic acid ester scaffolds. J Gen Physiol. [Epub: Ahead of Print]
Nicklin, P., P. Bergman, B. Zhang, E. Triantafellow, H. Wang, B. Nyfeler, H. Yang, M. Hild, C. Kung, C. Wilson, V.E. Myer, J.P. MacKeigan, J.A. Porter, Y.K. Wang, L.C. Cantley, P.M. Finan, and L.O. Murphy. (2009). Bidirectional transport of amino acids regulates mTOR and autophagy. Cell 136: 521-534.
Ogawa, W., Y.-M. Kim, T. Mizushima, and T. Tsuchiya. (1998). Cloning and expression of the gene for Na+-coupled serine transporter from Escherichia coli, and characteristics of the transporter. J. Bacteriol. 180: 6749-6752.
Ogbechi, J., H.L. Wright, S. Balint, L.M. Topping, Z. Kristina, Y.S. Huang, E. Pantazi, M. Swart, D. Windell, E. Marin, M.F. Wempe, H. Endou, A.M. Thomas, A. Filer, T.W. Stone, A.J. Clarke, M.L. Dustin, and R.O. Williams. (2023). LAT1 enables T cell activation under inflammatory conditions. J Autoimmun 138: 103031. [Epub: Ahead of Print]
Palacín, M., R. Estévez, J. Bertran, and A. Zorzano. (1998). Molecular biology of mammalian plasma membrane amino acid transporters. Physiol. Rev. 78: 969-1054.
Pan, Y., M. Han, X. Zhang, Y. He, C. Yuan, Y. Xiong, X. Li, C. Zeng, K. Lu, H. Zhu, X. Lu, Q. Liu, H. Liang, Z. Liao, Z. Ding, Z. Zhang, X. Chen, W. Zhang, and B. Zhang. (2022). Discoidin domain receptor 1 promotes hepatocellular carcinoma progression through modulation of SLC1A5 and the mTORC1 signaling pathway. Cell Oncol (Dordr) 45: 163-178.
Parkin, G.M., M. Udawela, A. Gibbons, and B. Dean. (2018). Glutamate transporters, EAAT1 and EAAT2, are potentially important in the pathophysiology and treatment of schizophrenia and affective disorders. World J Psychiatry 8: 51-63.
Pernil, R., S. Picossi, A. Herrero, E. Flores, and V. Mariscal. (2015). Amino Acid Transporters and Release of Hydrophobic Amino Acids in the Heterocyst-Forming Cyanobacterium Anabaena sp. Strain PCC 7120. Life (Basel) 5: 1282-1300.
Qiu, B. and O. Boudker. (2025). Structural basis of excitatory amino acid transporter 3 substrate recognition. Proc. Natl. Acad. Sci. USA 122: e2501627122.
Qu, Q., J. Wang, G. Li, R. Chen, and S. Qu. (2021). The Conformationally Sensitive Spatial Distance Between the TM3-4 Loop and Transmembrane Segment 7 in the Glutamate Transporter Revealed by Paired-Cysteine Mutagenesis. Front Cell Dev Biol 9: 737629.
Qu, S., W. Zhang, S. He, and X. Zhang. (2019). Paired-Cysteine Scanning Reveals Conformationally Sensitive Proximity between the TM4b-4c Loop and TM8 of the Glutamate Transporter EAAT1. ACS Chem Neurosci. [Epub: Ahead of Print]
Radice, A.D. and S. Lustigman. (1996). Cloning and characterization of cDNAs encoding putative glutamate transporters from Caenorhabditis elegans and Onchocerca volvulus. Mol Biochem Parasitol 80: 41-53.
Rahman, M., F. Ismat, L. Jiao, J.M. Baldwin, D.J. Sharples, S.A. Baldwin, and S.G. Patching. (2016). Characterisation of the DAACS Family Escherichia coli Glutamate/Aspartate-Proton Symporter GltP Using Computational, Chemical, Biochemical and Biophysical Methods. J. Membr. Biol. [Epub: Ahead of Print]
Reddy, K.D., B. Rasool, F.B. Akher, N. Kutlešić, S. Pant, and O. Boudker. (2025). Evolutionary analysis reveals the origin of sodium coupling in glutamate transporters. Nat Struct Mol Biol. [Epub: Ahead of Print]
Reizer, J., A. Reizer, and M.H. Saier, Jr. (1994). A functional superfamily of sodium/solute symporters. Biochim. Biophys. Acta 1197: 133-166.
Reyes, N., C. Ginter, and O. Boudker. (2009). Transport mechanism of a bacterial homologue of glutamate transporters. Nature 462: 880-885.
Rong, X., F. Tan, X. Wu, X. Zhang, L. Lu, X. Zou, and S. Qu. (2016). TM4 of the glutamate transporter GLT-1 experiences substrate-induced motion during the transport cycle. Sci Rep 6: 34522.
Rose, E.M., J.C. Koo, J.E. Antflick, S.M. Ahmed, S. Angers, and D.R. Hampson. (2009). Glutamate transporter coupling to Na,K-ATPase. J. Neurosci. 29: 8143-8155.
Ryan, R.M. and R.J. Vandenberg. (2002). Distinct conformational states mediate the transport and anion channel properties of the glutamate transporter EAAT-1. J. Biol. Chem. 277: 13494-13500.
Ryan, R.M. and R.J. Vandenberg. (2006). A channel in a transporter. Clin Exp Pharmacol Physiol 32: 1-6.
Ryan, R.M., A.D. Mitrovic, and R.J. Vandenberg. (2004). The chloride permeation pathway of a glutamate transporter and its proximity to the glutamate translocation pathway. J. Biol. Chem. 279: 20742-20751.
Ryan, R.M., E.L. Compton, and J.A. Mindell. (2009). Functional characterization of a Na+-dependent aspartate transporter from Pyrococcus horikoshii. J. Biol. Chem. 284: 17540-17548.
Saier, M.H., Jr., B.H. Eng, S. Fard, J. Garg, D.A. Haggerty, W.J. Hutchinson, D.L. Jack, E.C. Lai, H.J. Liu, D.P. Nusinew, A.M. Omar, S.S. Pao, I.T. Paulsen, J.A. Quan, M. Sliwinski, T.-T. Tseng, S. Wachi, and G.B. Young. (1999). Phylogenetic characterization of novel transport protein families revealed by genome analyses. Biochim. Biophys. Acta 1422: 1-56.
Sato, K., W. Otsu, Y. Otsuka, and M. Inaba. (2013). Modulatory roles of NHERF1 and NHERF2 in cell surface expression of the glutamate transporter GLAST. Biochem. Biophys. Res. Commun. 430: 839-845.
Scalise, M., L. Pochini, L. Console, M.A. Losso, and C. Indiveri. (2018). The Human SLC1A5 (ASCT2) Amino Acid Transporter: From Function to Structure and Role in Cell Biology. Front Cell Dev Biol 6: 96.
Schulte, M.L., A. Fu, P. Zhao, J. Li, L. Geng, S.T. Smith, J. Kondo, R.J. Coffey, M.O. Johnson, J.C. Rathmell, J.T. Sharick, M.C. Skala, J.A. Smith, J. Berlin, M.K. Washington, M.L. Nickels, and H.C. Manning. (2018). Pharmacological blockade of ASCT2-dependent glutamine transport leads to antitumor efficacy in preclinical models. Nat. Med. 24: 194-202.
Silverstein, N., A. Sliman, T. Stockner, and B.I. Kanner. (2018). Both reentrant loops of the sodium-coupled glutamate transporters contain molecular determinants of cation selectivity. J. Biol. Chem. 293: 14200-14209.
Slotboom, D.J., W.N. Konings, and J.S. Lolkema. (2001). The structure of glutamate transporters shows channel-like features. FEBS Lett. 492: 183-186.
Slotboom, D.J., W.N. Konings, and J.S. Lolkema. (1999). Structural features of the glutamate transporter family. Microbiol. Mol. Biol. Rev. 63: 293-307.
Štafl, K., M. Trávníček, D. Kučerová, &.#.3.1.7.;. Pecnová, V. Krchlíková, E. Gáliková, V. Stepanets, J. Hejnar, and K. Trejbalová. (2021). Heterologous avian system for quantitative analysis of Syncytin-1 interaction with ASCT2 receptor. Retrovirology 18: 15.
Stolzenberg, S., G. Khelashvili, and H. Weinstein. (2012). Structural intermediates in a model of the substrate translocation path of the bacterial glutamate transporter homologue GltPh. J Phys Chem B 116: 5372-5383.
Suslova, M., D. Kortzak, J.P. Machtens, P. Kovermann, and C. Fahlke. (2023). state pore opening as functional basis of increased EAAT anion channel activity in episodic ataxia 6. Front Physiol 14: 1147216.
Tao, Z., N. Rosental, B.I. Kanner, A. Gameiro, J. Mwaura, and C. Grewer. (2010). Mechanism of cation binding to the glutamate transporter EAAC1 probed with mutation of the conserved amino acid residue Thr101. J. Biol. Chem. 285: 17725-17733.
Tao, Z., Z. Zhang, and C. Grewer. (2006). Neutralization of the aspartic acid residue Asp-367, but not Asp-454, inhibits binding of Na+ to the glutamate-free form and cycling of the glutamate transporter EAAC1. J. Biol. Chem. 281: 10263-10272.
Teichman, S., S. Qu, and B.I. Kanner. (2009). The equivalent of a thallium binding residue from an archeal homolog controls cation interactions in brain glutamate transporters. Proc. Natl. Acad. Sci. USA 106: 14297-14302.
Teixeira, E., C. Silva, and F. Martel. (2021). The role of the glutamine transporter ASCT2 in antineoplastic therapy. Cancer Chemother Pharmacol. [Epub: Ahead of Print]
Torres-Salazar D., Jiang J., Divito CB., Garcia-Olivares J. and Amara SG. (2015). A Mutation in Transmembrane Domain 7 (TM7) of Excitatory Amino Acid Transporters Disrupts the Substrate-dependent Gating of the Intrinsic Anion Conductance and Drives the Channel into a Constitutively Open State. J Biol Chem. 290(38):22977-90.
Torres-Salazar, D. and C. Fahlke. (2007). Neuronal Glutamate Transporters Vary in Substrate Transport Rate but Not in Unitary Anion Channel Conductance. J. Biol. Chem. 282(48): 34719-34726.
Unden, G., S. Wörner, and C. Monzel. (2016). Cooperation of Secondary Transporters and Sensor Kinases in Transmembrane Signalling: The DctA/DcuS and DcuB/DcuS Sensor Complexes of Escherichia coli. Adv Microb Physiol 68: 139-167.
Vandenberg RJ., Handford CA., Campbell EM., Ryan RM. and Yool AJ. (2011). Water and urea permeation pathways of the human excitatory amino acid transporter EAAT1. Biochem J. 439(2):333-40.
Wang, H., A.M. Rascoe, D.C. Holley, E. Gouaux, and M.P. Kavanaugh. (2013). Novel dicarboxylate selectivity in an insect glutamate transporter homolog. PLoS One 8: e70947.
Wang, J., T. Albers, and C. Grewer. (2018). Energy Landscape of the Substrate Translocation Equilibrium of Plasma-Membrane Glutamate Transporters. J Phys Chem B 122: 28-39.
Wieland, H., S. Ullrich, F. Lang, and B. Neumeister. (2005). Intracellular multiplication of Legionella pneumophila depends on host cell amino acid transporter SLC1A5. Mol. Microbiol. 55: 1528-1537.
Witan J., Bauer J., Wittig I., Steinmetz PA., Erker W. and Unden G. (2012). Interaction of the Escherichia coli transporter DctA with the sensor kinase DcuS: presence of functional DctA/DcuS sensor units. Mol Microbiol. 85(5):846-61.
Wösten, M.M., C.H. van de Lest, L. van Dijk, and J.P. van Putten. (2017). Function and Regulation of the C4-Dicarboxylate Transporters in Campylobacter jejuni. Front Microbiol 8: 174.
Xiao, J., D. Wang, L. Wang, Y. Jiang, L. Xue, S. Sui, J. Wang, C. Guo, R. Wang, J. Wang, N. Li, H. Fan, and M. Lv. (2020). Increasing L-lysine production in Corynebacterium glutamicum by engineering amino acid transporters. Amino Acids 52: 1363-1374.
Yernool, D., O. Boudker, Y. Jin, and E. Gouaux. (2004). Structure of a glutamate transporter homologue from Pyrococcus horikoshii. Nature 431: 811-818.
Yurgel, S., M.W. Mortimer, K.N. Rogers, and M.L. Kahn. (2000). New substrates for the dicarboxylate transport system of Sinorhizobium meliloti. J. Bacteriol. 182: 4216-4221.
Yurgel, S.N. and M.L. Kahn. (2005). Sinorhizobium meliloti dctA mutants with partial ability to transport dicarboxylic acids. J. Bacteriol. 187: 1161-1172.
Zarbiv, R., M. Grunewald, M.P. Kavanaugh, and B.I. Kanner. (1998). Cysteine scanning of the surroundings of an alkali-ion binding site of the glutamate transporter GLT-1 reveals a conformationally sensitive residue. J. Biol. Chem. 273: 14231-14237.
Zhang, W., X. Zhang, and S. Qu. (2019). Substrate-Induced Motion between TM4 and TM7 of the Glutamate Transporter EAAT1 Revealed by Paired Cysteine Mutagenesis. Mol Pharmacol 95: 33-42.
Zhang, Y., C.N. Li, W.D. Jiang, P. Wu, Y. Liu, S.Y. Kuang, L. Tang, S.W. Li, X.W. Jin, H.M. Ren, X.Q. Zhou, and L. Feng. (2022). An emerging role of vitamin D in amino acid absorption in different intestinal segments of on-growing grass carp (). Anim Nutr 10: 305-318.
Zhang, Y., X. Zhang, and S. Qu. (2014). Cysteine mutagenesis reveals alternate proximity between transmembrane domain 2 and hairpin loop 1 of the glutamate transporter EAAT1. Amino Acids 46: 1697-1705.
Zhou, W., G. Trinco, D.J. Slotboom, L.R. Forrest, and J.D. Faraldo-Gómez. (2021). On the Role of a Conserved Methionine in the Na-Coupling Mechanism of a Neurotransmitter Transporter Homolog. Neurochem Res. [Epub: Ahead of Print]
Zhou, Z., T. Zhu, W. Zheng, Z. Zou, Q. Shan, Q. Chen, G. Wang, and Y. Wang. (2025). LAT1 transporter as a target for breast cancer diagnosis and therapy. Eur J Med Chem 283: 117064.
Zou, S., J.D. Pita-Almenar, and A. Eskin. (2011). Regulation of glutamate transporter GLT-1 by MAGI-1. J Neurochem 117: 833-840.